C1x-C2a:O2x-*:C1x-C2a; C1x-C2a:O2x-*:C1x-C2a
KEGG reaction class RC01383 (atom-type changes at the reaction centre, the different atoms and the matched atoms)

[Substrate-product pairs]
- Ethylene / Ethylene oxide

[Reactions]
- Ethylene + Oxygen + NADH + H+ <=> Ethylene oxide + NAD+ + H2O (R05444)

[Pathways]
- Chloroalkane and chloroalkene degradation (rn00625)
- Metabolic pathways (rn01100)
- Microbial metabolism in diverse environments (rn01120)

[Orthologs]
- alkene monooxygenase alpha subunit [EC:1.14.13.69] (K22353)
- alkene monooxygenase beta subunit [EC:1.14.13.69] (K22354)
- alkene monooxygenase coupling protein (K22355)
- alkene monooxygenase reductase (K22356)
- alkene monooxygenase alpha subunit [EC:1.14.13.69] (K22357)
- alkene monooxygenase beta subunit [EC:1.14.13.69] (K22358)
- alkene monooxygenase gamma subunit [EC:1.14.13.69] (K22359)
- alkene monooxygenase ferredoxin subunit (K22360)
- alkene monooxygenase effector subunit (K22361)
- alkene monooxygenase ferredoxin reductase component [EC:1.18.1.3] (K22362)
